Congo Red
organism not stated, Comparative Toxicogenomics Database, MeSH D003224

Congo Red binds to protein:
- APP (PMID 15134570)
